Curated chemical-gene interactions, Comparative Toxicogenomics Database
Organism: Mus musculus

The compound results in decreased phosphorylation of protein:
- Akt1, Ikbke, Mtor, Rela, Rptor (PMID 31830547)

The compound results in decreased expression of protein:
- Acta2 (PMID 31830547)

Interactions in context:
- the compound inhibits the reaction [Carbon Tetrachloride results in increased expression of ACTA2 mRNA] (PMID 31830547)
- the compound inhibits the reaction [Carbon Tetrachloride results in increased expression of ACTA2 protein] (PMID 31830547)
- the compound inhibits the reaction [Carbon Tetrachloride results in increased expression of COL1A1 mRNA] (PMID 31830547)
- the compound inhibits the reaction [Carbon Tetrachloride results in increased activity of GPT protein] (PMID 31830547)
- the compound inhibits the reaction [Carbon Tetrachloride results in increased expression of TGFB1 mRNA] (PMID 31830547)
- the compound inhibits the reaction [Carbon Tetrachloride results in increased expression of TIMP1 mRNA] (PMID 31830547)
- the compound inhibits the reaction [Carbon Tetrachloride results in increased expression of TIMP1 protein] (PMID 31830547)
- the compound inhibits the reaction [Carbon Tetrachloride results in increased expression of TIMP2 mRNA] (PMID 31830547)
- the compound inhibits the reaction [Carbon Tetrachloride results in increased expression of TIMP2 protein] (PMID 31830547)

Effects on cell and tissue processes:
- the compound results in decreased cellular metabolic process, in Hepatic Stellate Cells, Cells, Cultured (PMID 31830547)
- the compound inhibits the reaction [Carbon Tetrachloride results in increased collagen biosynthetic process], in Liver (PMID 31830547)
- the compound inhibits the reaction [Carbon Tetrachloride results in increased L-aspartate:2-oxoglutarate aminotransferase activity], in Serum (PMID 31830547)

Compound: hemistepsin (MeSH C000626944)
